Organism: Saccharomyces cerevisiae S288C
Source: YeastPathways SGD 22.5

Reaction steps:
1. D-glucopyranose + ATP => D-glucopyranose 6-phosphate + ADP + H+ (EC 2.7.1.1, 2.7.1.2)
   enzyme: glucokinase, encoded by HXK1 (YFR053C), HXK2 (YGL253W)
   enzyme: glucokinase, encoded by GLK1 (YCL040W); evidence: experimental, PMID 3072253

Genes (3): HXK1, HXK2, GLK1

This is the pathway glucose-6-phosphate biosynthesis

Identifier: PWY3O-3827
Synonyms: glucose-6-P biosynthesis
Pathway class: Sugar Biosynthesis
Linked pathways: D-glucopyranose -> trehalose degradation -> sucrose degradation; D-glucopyranose 6-phosphate -> glycolysis I (from glucose 6-phosphate); β-D-glucopyranose -> sucrose degradation -> trehalose degradation; β-D-glucose 6-phosphate -> glycolysis I (from glucose 6-phosphate)
References: PMID 12007644, 7732723, 3882419, 8354408

Summary:
The first step of glycolysis is the irreversible phosphorylation of glucose at C6. In S. cerevisiae, this reaction is catalyzed by the hexokinases Hxk1p and Hxk2p and the glucokinase Glk1p. Any single one of these enzymes is sufficient for growth on glucose, however Hxk2p appears to be the main glucose-phosphorylating isoenzyme. While HXK2 is expressed in glucose, both HXK1 and GLK1 are glucose-repressed, and expression of GLK1 and HXK1 occurs at significant levels only in the presence of non-fermentable carbon sources or galactose. Hxk2p is thought to have dual functions depending on localization: cytosolic Hxk2p is a glycolytic enzyme, whereas nuclear Hxk2p is a transcriptional regulator involved in glucose-induced repression of HXK1 and GLK1 and glucose-induced expression of HXK2. In addition to glucose-mediated transcriptional regulation, the hexokinase step of glycolysis is also subject to allosteric control. Yeast hexokinase is strongly inhibited by high ATP concentrations and competitively inhibited by trehalose-6-phosphate. Enzyme regulation of hexokinase is thought to play an important role in the control of glycolytic flux in S. cerevisiae.

References: [PMID 12007644][PMID 7732723][PMID 3882419][PMID 8354408]
